# AGPAT3
Organism: Homo sapiens
Identifier: Q9NRZ7
Protein name: 1-acyl-sn-glycerol-3-phosphate acyltransferase gamma

Regulation collected from pathway and interaction resources:
E2F4 (Transcription factor E2F4) regulates transcription of AGPAT3 [HTRIdb, PAZAR, ReMap, DoRothEA confidence B; PMID 17531812]
EGR1 (Early growth response protein 1) regulates transcription of AGPAT3 [PAZAR, ReMap, DoRothEA confidence B; PMID 20690147]

Intercellular roles and location: intracellular, transmembrane